Caption: A proposed model illustrating how BRI1 specifies its function from GSO1, which leads to the control of distinct biological function and how a domain swap from BRI1 into chimeric BRI1-GSO1 can completely restore the BR signaling pathway.
Paper: Kinase Function of Brassinosteroid Receptor Specified by Two Allosterically Regulated Subdomains. Khawar Ali, et al. Front Plant Sci. 2021;12:802924. PMC8792736, F6
Pathway figure: Kinase Function of Brassinosteroid Receptor Specified by Two Allosterically Regulated Subdomains
